Nitrate reduction (assimilation) in Bacteroides fragilis (strain ATCC 25285 / DSM 2151 / CCUG 4856 / JCM 11019 / LMG 10263 / NCTC 9343 / Onslow / VPI 2553 / EN-2)

Class: Nitrogen metabolism

Member: Cytochrome c-552, gene nrfA (BF0361), UniProt Q5LI95, EC 1.7.2.2
  6 Fe(III)-[cytochrome c] + NH4(+) + 2 H2O = 6 Fe(II)-[cytochrome c] + nitrite + 8 H(+) [RHEA:13089]
  Cofactors: Ca(2+), heme c
  Location: Periplasm
  Evidence for the pathway: by sequence model
